Candidate Homo sapiens genes, from OCR of the figure and alias matching: PTEN, PDK1, TSC2, TSC1

Caption: PI3K-AKT-mTOR and RAS-RAF-MEK-ERK pathways. Growth factor binds to epidermal growth factor receptor and can proceed by two different pathways. For the PI3 pathway, the ligand activates tyrosine kinase receptor activity resulting in phosphorylation of receptor. PI3K binds to phosphorylated receptor and becomes activated. PI3K then binds to PIP2 on inner membrane and phosphorylates PIP2 to PIP3. PIP3 activates AKT via PDK1. AKT can then phosphorylate and activate protein mTOR which results in cell growth, cell proliferation, and cell survival. For the RAS-RAF pathway, growth factor binding to tyrosine kinase receptor activates RAS which in turn activates RAF. RAF activates MEK which phosphorylates ERK to decrease apoptosis and increase cell proliferation and growth. The compound sulforaphane suppresses the phosphorylation of AKT and ERK
Paper: Natural compounds targeting major cell signaling pathways: a novel paradigm for osteosarcoma therapy. Pablo Angulo, et al. J Hematol Oncol. 2017;10:10. PMC5219787, Fig. 5
Pathway figure: PI3K-AKT-mTOR and RAS-RAF-MEK-ERK pathways
